Curated chemical-gene interactions, Comparative Toxicogenomics Database
Organism: Mus musculus

The compound results in increased expression of mRNA:
- Cebpa (PMID 27659731)

Compound: N-phenyl-4-(quinolin-2-ylmethyl)piperazine-1-carboxamide (MeSH C525147)
